microRNA: hsa-miR-365a-5p
Species: Mus musculus
Database: miRTarBase
Content: experimentally tested microRNA to target interactions; genes are those of the organism named

Weak evidence from HITS-CLIP聽, PMID 24038734 (2):
- Gmps (guanine monophosphate synthetase)
- Tbc1d13 (TBC1 domain family, member 13)
